Nmrk1, nicotinamide riboside kinase 1 (Rattus norvegicus)
=========================================================

Lipid-related gene in the LIPID MAPS Proteome Database (LMP013581). Gene ID 499330. UniProt Q6AY91.

Catalytic Activity: ATP + 1-(beta-D-ribofuranosyl)-nicotinamide = ADP + beta-nicotinamide D-ribonucleotide.
Catalytic Activity: ATP + beta-D-ribosylnicotinate = ADP + nicotinate beta-D-ribonucleotide.
Function: Catalyzes the phosphorylation of nicotinamide riboside (NR) and nicotinic acid riboside (NaR) to form nicotinamide mononucleotide (NMN) and nicotinic acid mononucleotide (NaMN)
Pathway: Cofactor biosynthesis; NAD(+) biosynthesis.
Similarity: Belongs to the uridine kinase family. NRK subfamily
Subunit: Monomer
KEGG pathways: Metabolic pathways; Nicotinate and nicotinamide metabolism
GO function: ATP binding (IEA); metal ion binding (IEA)
GO process: athwayPNAD biosynthetic process (IEA)
GO component: Fribosylnicotinamide kinase activity (IEA)
Domains: P-loop containing nucleoside triphosphate hydrolase